Organism: Roseiflexus castenholzii (strain DSM 13941 / HLO8)

Sub-pathway: succinate from succinyl-CoA (ligase route)
Step 1 of 1: Succinate--CoA ligase [ADP-forming] subunit beta, gene sucC (Rcas_3203), UniProt A7NNW3, EC 6.2.1.5
  succinyl-CoA + ADP + phosphate => succinate + ATP + CoA [RHEA:17661]
  succinyl-CoA + GDP + phosphate => GTP + succinate + CoA [RHEA:22120]
  Cofactors: Mg(2+)
  Function: Succinyl-CoA synthetase functions in the citric acid cycle (TCA), coupling the hydrolysis of succinyl-CoA to the synthesis of either ATP or GTP and thus represents the only step of substrate-level phosphorylation in the TCA. The beta subunit provides nucleotide specificity of the enzyme and binds the substrate succinate, while the binding sites for coenzyme A and phosphate are found in the alpha subunit.
  Evidence for the pathway: by sequence model

Pathway: tricarboxylic acid cycle (carbohydrate metabolism) in Roseiflexus castenholzii (strain DSM 13941 / HLO8).
